Pathway figure: In the absence of Wnt ligands, adenomatous polyposis coli (APC) participates in the multiprotein destruction complex, composed of APC, Axin, glycogen synthase kinase 3B (GSK3B), and casein kinase 1 (CK1)
Paper: Genetic, Epidemiological, Clinical, and Therapeutic Trajectories in Colon and Rectal Cancers. Maurizio Capuozzo, et al. Cancers (Basel). 2025 Nov;17(21). PMC12610151, F2
Automatic matches of the figure's words to Homo sapiens gene names (unchecked): LRP5, APC, CTNNB1

Caption: In the absence of Wnt ligands, adenomatous polyposis coli (APC) participates in the multiprotein destruction complex, composed of APC, Axin, glycogen synthase kinase 3β (GSK3β), and casein kinase 1 (CK1). Within this complex, β-catenin is sequentially phosphorylated, recognized by the E3 ubiquitin ligase β-TrCP, polyubiquitinated, and subsequently degraded by the 26S proteasome, thereby preventing its nuclear accumulation. Upon Wnt ligand binding to Frizzled (FZD) receptors and the co-receptors low-density lipoprotein receptor-related proteins 5/6 (LRP5/6), the cytoplasmic protein Dishevelled (Dvl) is activated and sequesters Axin, resulting in disassembly of the destruction complex. Consequently, β-catenin is stabilized, accumulates in the cytoplasm, and translocates into the nucleus, where it associates with T-cell factor/lymphoid enhancer factor (TCF/LEF) transcription factors to drive expression of Wnt target genes. Loss or dysfunction of APC impairs the destruction complex, leading to constitutive activation of the Wnt/β-catenin signaling pathway and uncontrolled transcriptional activity
